Caption: Schematic representation of phosphoinositide 3-kinase-AKT-MTOR signaling pathway.
Paper: Therapeutic Potential of Vital Transcription Factors in Alzheimer’s and Parkinson’s Disease With Particular Emphasis on Transcription Factor EB Mediated Autophagy. Sachchida Nand Rai, et al. Front Neurosci. 2021;15:777347. PMC8712758, F4
Pathway figure: Therapeutic Potential of Vital Transcription Factors in Alzheimer’s and Parkinson’s Disease With Particular Emphasis on Transcription Factor EB Mediated Autophagy
